Reactions and enzymes of one metabolic pathway
- alcohol dehydrogenase (EC 1.1.1.1) [Homo sapiens ADH1A, ADH1B, ADH1C, ADH6, ADH7, ADH5; Mus musculus Adh1, Adh7, Adh5; Saccharomyces cerevisiae S288C ADH1, ADH2, ADH3, ADH4, ADH5, SFA1; Escherichia coli K-12 yiaY, adhE, adhP, eutG, frmA; Arabidopsis thaliana ADH1, At1g22430, At1g22440, At1g32780, At1g64710, At4g22110, At5g24760, At5g42250, ADH2]; L-threonine 3-dehydrogenase (EC 1.1.1.103) [Mus musculus Tdh; Escherichia coli K-12 yiaY, tdh; Bacillus subtilis subsp. subtilis str. 168 tdh]; D-arabinitol 4-dehydrogenase (EC 1.1.1.11); L-iditol 2-dehydrogenase (EC 1.1.1.14) [Homo sapiens SORD; Mus musculus Sord; Bacillus subtilis subsp. subtilis str. 168 gutB]; mannitol-1-phosphate 5-dehydrogenase (EC 1.1.1.17) [Escherichia coli K-12 mtlD; Bacillus subtilis subsp. subtilis str. 168 mtlD]; carbonyl reductase (NADPH) (EC 1.1.1.184) [Homo sapiens CBR1, CBR3, DHRS4; Mus musculus Cbr1, Cbr2, Cbr3, Dhrs4]; long-chain-alcohol dehydrogenase (EC 1.1.1.192); alcohol dehydrogenase (NADP+) (EC 1.1.1.2) [Homo sapiens AKR1A1, AKR7A3; Mus musculus Akr1a1; Saccharomyces cerevisiae S288C ADH6, ADH7, YPR1; Escherichia coli K-12 ahr, dkgA, dkgB, gpr, yahK, yeaE, yqhD]; 1,3-propanediol dehydrogenase (EC 1.1.1.202); aldose reductase (EC 1.1.1.21) [Homo sapiens AKR1B1; Mus musculus Akr1b7, Akr1b8, Akr1b1; Saccharomyces cerevisiae S288C GRE3]; methanol dehydrogenase (EC 1.1.1.244); cyclohexanol dehydrogenase (EC 1.1.1.245); 3-methylbutanal reductase (EC 1.1.1.265) [Saccharomyces cerevisiae S288C GRE2]; S-(hydroxymethyl)glutathione dehydrogenase (EC 1.1.1.284) [Homo sapiens ADH5; Mus musculus Adh5; Saccharomyces cerevisiae S288C SFA1; Escherichia coli K-12 frmA; Arabidopsis thaliana ADH2]; S-(hydroxymethyl)mycothiol dehydrogenase (EC 1.1.1.306); (R,R)-butanediol dehydrogenase (EC 1.1.1.4) [Homo sapiens SORD; Saccharomyces cerevisiae S288C BDH1; Bacillus subtilis subsp. subtilis str. 168 bdhA]; D-xylose reductase (NADPH) (EC 1.1.1.431) [Saccharomyces cerevisiae S288C GRE3]; glycerol dehydrogenase (EC 1.1.1.6) [Escherichia coli K-12 gldA]; alcohol dehydrogenase [NAD(P)+] (EC 1.1.1.71) [Homo sapiens CBR1; Mus musculus Cbr1]; octanol dehydrogenase (EC 1.1.1.73); lactaldehyde reductase (EC 1.1.1.77) [Escherichia coli K-12 fucO]; methylglyoxal reductase (NADH) (EC 1.1.1.78) [Saccharomyces cerevisiae S288C ADH1]; isopropanol dehydrogenase (NADP+) (EC 1.1.1.80); (R)-specific secondary alcohol dehydrogenase (NADH) (EC 1.1.1.B4): a primary alcohol + NAD+ = an aldehyde + NADH + H+
   note: general reaction   NADP+ (ec 1.1.1.71, see R00625); NADP+ (ec 1.1.1.71, see R00746); natural substrates
   ids: KEGG R00623,R00754,R07326; MetaCyc ALCOHOL-DEHYDROG-GENERIC-RXN,ALCOHOL-DEHYDROG-RXN,ALCOHOL-DEHYDROGENASE-NADP+-RXN_WOP; SABIO-RK 597; BRENDA BR29164,BS139564,BS405084
- ethanolamine ammonia-lyase (EC 4.3.1.7) [Escherichia coli K-12 eutB, eutC]: ethanolamine = acetaldehyde + NH3
   note: natural substrates
   ids: KEGG R00749; MetaCyc ETHAMLY-RXN; BRENDA BR3429
- acetate kinase (EC 2.7.2.1) [Escherichia coli K-12 ackA, eutP, eutQ; Bacillus subtilis subsp. subtilis str. 168 ackA]; propionate kinase (EC 2.7.2.15) [Escherichia coli K-12 tdcD]; carbamate kinase (EC 2.7.2.2) [Escherichia coli K-12 allK]; phosphoribosylglycinamide formyltransferase 1 (EC 2.1.2.2) [Homo sapiens GART; Mus musculus Gart; Saccharomyces cerevisiae S288C ADE8; Escherichia coli K-12 purN; Arabidopsis thaliana PUR3; Bacillus subtilis subsp. subtilis str. 168 purN]: ATP + acetate = ADP + acetyl phosphate
   note: natural substrates
   ids: KEGG R00315; MetaCyc ACETATEKIN-RXN; SABIO-RK 71; BRENDA BR47820
- acetaldehyde dehydrogenase (acetylating) (EC 1.2.1.10) [Escherichia coli K-12 mhpF, adhE, eutE]; hexadecanal dehydrogenase (acylating) (EC 1.2.1.42); butanal dehydrogenase (EC 1.2.1.57); propanal dehydrogenase (CoA-propanoylating) (EC 1.2.1.87): acetaldehyde + CoA + NAD+ = acetyl-CoA + NADH + H+
   note: natural substrates
   ids: KEGG R00228; MetaCyc ACETALD-DEHYDROG-RXN; SABIO-RK 163; BRENDA BR36771
- phosphate butyryltransferase (EC 2.3.1.19) [Bacillus subtilis subsp. subtilis str. 168 yqiS]; phosphate propanoyltransferase (EC 2.3.1.222); phosphate acetyltransferase (EC 2.3.1.8) [Escherichia coli K-12 eutD, pta; Bacillus subtilis subsp. subtilis str. 168 pta]: acetyl-CoA + phosphate = CoA + acetyl phosphate
   note: natural substrates
   ids: KEGG R00230; MetaCyc PHOSACETYLTRANS-RXN; SABIO-RK 72; BRENDA BR44082
Gene names in square brackets are Swiss-Prot proteins with that EC number.

Pathway: ethanolamine utilization (MetaCyc pathway; reactions matched in BKMS-react)